Protein S100-A4 (gene S100A4, UniProt P26447, HMDBP07983, locus 1q21); also called Calvasculin, Metastasin, Placental calcium-binding protein, Protein Mts1, S100 calcium-binding protein A4

Organism: Homo sapiens
General function: Involved in calcium ion binding
Domains: S_100 (PF01023)

Associated metabolites:
Calcium; Trifluoperazine (PMID 10592235, 20421509)

Gene Ontology:
Function: ion binding; cation binding; metal ion binding; binding; calcium ion binding

References:
PMID 14702039, PMID 15489334, PMID 16710414, PMID 19608861, PMID 11836260, PMID 1384693, PMID 8341667, PMID 1329089, PMID 1482346, PMID 12379109